cysteine peptidase C
KEGG ortholog K08572
Symbol: CPC
EC: 3.4.22.-

## Functional classification
- KEGG Orthology (KO) > Brite Hierarchies > Protein families: metabolism > Peptidases and inhibitors
- Peptidases and inhibitors > Cysteine peptidases > Family C1: papain family

## References
- Somanna A et al. Functional analysis of cathepsin B-like cysteine proteases from Leishmania donovani complex. Evidence for the activation of latent transforming growth factor beta. J Biol Chem 277:25305-12 (2002) doi:10.1074/jbc.M203034200
